One subsystem of iNJ661, a genome-scale metabolic model of Mycobacterium tuberculosis H37Rv: 3 reactions and 3 genes.

reaction | equation | compartment | EC | gene rule | PMID
Phosphomethylpyrimidine kinase | 4-Amino-2-methyl-5-phosphomethylpyrimidine + ATP → 2-Methyl-4-amino-5-hydroxymethylpyrimidine diphosphate + ADP | cytosol | 2.7.4.7 | thiD [Rv0422c] | -
Thiamine-phosphate diphosphorylase | 2-Methyl-4-amino-5-hydroxymethylpyrimidine diphosphate + 4-Methyl-5-(2-phosphoethyl)-thiazole + H+ → Diphosphate + Thiamin monophosphate | cytosol | 2.5.1.3 | thiE [Rv0414c] | -
Thiamine-phosphate kinase | ATP + Thiamin monophosphate ⇌ ADP + Thiamine diphosphate | cytosol | 2.7.4.16 | thiL [Rv2977c] | -

Subsystem: Thiamine Metabolism